Transport, extracellular in Homo sapiens (part 8 of 15)
Subsystem of Swainston2016 - Reconstruction of human metabolic network (Recon 2.2) (BioModels MODEL1603150001), a genome-scale metabolic model of Homo sapiens. It holds 1472 reactions and 242 genes.

645. galactose transport (uniport)
   D-galactose [extracellular space] <-> D-galactose [cytoplasm]
   Genes: SLC2A1 [HGNC:11005] or SLC2A2 [HGNC:11006] or SLC2A3 [HGNC:11007] or SLC2A10 [HGNC:13444] or SLC2A8 [HGNC:13812]
   Evidence: PMID 10421229, 10821868, 10860996, 11247674, 11592815, 11882499, 12135767, 12750891, 1701966, 2182619, 3103217, 3170580, 3399500, 3839598, 7926364, 8504756, 9230074, 9770484

646. D-galactose transport  via proton symport
   2 H+ [extracellular space] + D-galactose [extracellular space] <-> 2 H+ [cytoplasm] + D-galactose [cytoplasm]
   Genes: SLC5A1 [HGNC:11036]
   Evidence: PMID 11024018, 11034615, 12748858, 2490366, 8063771

647. glucose transport via sodium symport
   sodium(1+) [extracellular space] + D-glucopyranose [extracellular space] <-> sodium(1+) [cytoplasm] + D-glucopyranose [cytoplasm]
   Genes: SLC5A2 [HGNC:11037] or SLC5A3 [HGNC:11038] or SLC5A9 [HGNC:22146] or SLC5A11 [HGNC:23091] or SLC5A10 [HGNC:23155] or SLC5A12 [HGNC:28750]
   Evidence: PMID 22127746, 24653705, 7473770
   Note: GLCt4 reaction in recon 1 needs to be modified for GPR. SGLT6 (also known as KST1 or SMIT2) was identified as a novel sodium-glucose cotransporter18 located within a genomic region associated with infantile convulsion and choreoathetosis as well as beni

648. D-glucose transport in via proton symport
   2 H+ [extracellular space] + D-glucopyranose [extracellular space] <-> 2 H+ [cytoplasm] + D-glucopyranose [cytoplasm]
   Genes: SLC5A1 [HGNC:11036]
   Evidence: PMID 11024018, 11034615, 12748858, 2490366, 8063771

649. Transport of glucose into the portal blood
   D-glucopyranose [cytoplasm] -> D-glucopyranose [extracellular space]
   Genes: SLC2A2 [HGNC:11006]
   Evidence: PMID 17786952
   Note: GLUT-2 can also move to the apical surface and aid in glucose import into the cell under fully fed state (PMID: 17786952)

650. transport of D-glucose from extracellular space to cytosol of mucosal cells in small intestine
   H2O [cytoplasm] + ATP(4-) [cytoplasm] + 2 sodium(1+) [extracellular space] + D-glucopyranose [extracellular space] -> ADP(3-) [cytoplasm] + H+ [cytoplasm] + phosphate [cytoplasm] + 2 sodium(1+) [cytoplasm] + D-glucopyranose [cytoplasm]
   Genes: SLC5A1 [HGNC:11036]
   Evidence: PMID 17468205, 7730974, 14642859, 20522896
   Note: SGLT-1 can also transport sugars coupled with H+ instead of Na+, under conditions of decreased extra-cellular ph. However, the affinity for glucose decreases with H+ coupled transport. (PMID: 17468205). The transport system is energized by Na/K ATPase activity (PMID: 7730974, Journal of animal science (2001) volume 79, (E suppl) E59:E72). Reversible transport for SGLT-1 has been suggested in a 6-state model in PMCID: PMC3000923.

651. Glutamine transport (Na, H coupled)
   H+ [cytoplasm] + 2 sodium(1+) [extracellular space] + L-glutamine [extracellular space] <-> H+ [extracellular space] + 2 sodium(1+) [cytoplasm] + L-glutamine [cytoplasm]
   Genes: SLC38A3 [HGNC:18044] or SLC38A5 [HGNC:18070]
   Evidence: PMID 10823827, 12845534
   Note: SAB based om PMID 10823827

652. D-Serine/Glutamine reversible exchange
   L-glutamine [cytoplasm] + D-serine [extracellular space] <-> L-glutamine [extracellular space] + D-serine [cytoplasm]
   Genes: SLC3A2 [HGNC:11026] and SLC7A10 [HGNC:11058]
   Evidence: PMID 10734121, 10863037, 14770310

653. L-serine/L-glutamine Na-dependent exchange (Gln-L in)
   sodium(1+) [extracellular space] + L-glutamine [extracellular space] + L-serine [cytoplasm] -> sodium(1+) [cytoplasm] + L-glutamine [cytoplasm] + L-serine [extracellular space]
   Genes: SLC1A5 [HGNC:10943]
   Evidence: PMID 14530974
   Note: SAB see Kanai and Hediger 2004 (2003), PMID 14530974

654. L-Serine/Glutamine reversible exchange
   L-glutamine [cytoplasm] + L-serine [extracellular space] <-> L-glutamine [extracellular space] + L-serine [cytoplasm]
   Genes: SLC3A2 [HGNC:11026] and SLC7A10 [HGNC:11058]
   Evidence: PMID 10734121, 10863037, 14770310

655. L-glutamine reversible transport via sodium symport
   sodium(1+) [extracellular space] + L-glutamine [extracellular space] -> sodium(1+) [cytoplasm] + L-glutamine [cytoplasm]
   Genes: SLC6A14 [HGNC:11047] or SLC38A1 [HGNC:13447] or SLC38A2 [HGNC:13448] or (ACE2 [HGNC:13557] and SLC6A19 [HGNC:27960]) or SLC38A4 [HGNC:14679] or (SLC6A19 [HGNC:27960] and CLTRN [HGNC:29437])
   Evidence: PMID 10747860, 10891391, 10930503, 11325958, 11342143, 11414754

656. L-serine/L-glutamine Na-dependent exchange (Ser-L in)
   sodium(1+) [extracellular space] + L-glutamine [cytoplasm] + L-serine [extracellular space] -> sodium(1+) [cytoplasm] + L-glutamine [extracellular space] + L-serine [cytoplasm]
   Genes: SLC1A5 [HGNC:10943]
   Evidence: PMID 14530974
   Note: SAB see Kanai and Hediger 2004 (2003), PMID 14530974

657. L-threonine/L-glutamine Na-dependent exchange (Gln-L in)
   sodium(1+) [extracellular space] + L-glutamine [extracellular space] + L-threonine [cytoplasm] -> sodium(1+) [cytoplasm] + L-glutamine [cytoplasm] + L-threonine [extracellular space]
   Genes: SLC1A5 [HGNC:10943]
   Evidence: PMID 14530974
   Note: SAB see Kanai and Hediger 2004 (2003), PMID 14530974

658. L-threonine/glycine reversible exchange
   L-glutamine [cytoplasm] + L-threonine [extracellular space] <-> L-glutamine [extracellular space] + L-threonine [cytoplasm]
   Genes: SLC3A2 [HGNC:11026] and SLC7A10 [HGNC:11058]
   Evidence: PMID 10734121, 10863037, 14770310

659. Amino Acid-Polyamine-Organocation (APC) TCDB:2.A.3.8.1
   L-glutamine [extracellular space] + L-methionine [cytoplasm] <-> L-glutamine [cytoplasm] + L-methionine [extracellular space]
   Genes: SLC7A5 [HGNC:11063]
   Evidence: PMID 14770309, 14770310

660. L-threonine/L-glutamine Na-dependent exchange (Thr-L in)
   sodium(1+) [extracellular space] + L-glutamine [cytoplasm] + L-threonine [extracellular space] -> sodium(1+) [cytoplasm] + L-glutamine [extracellular space] + L-threonine [cytoplasm]
   Genes: SLC1A5 [HGNC:10943]
   Evidence: PMID 14530974
   Note: SAB see Kanai and Hediger 2004 (2003), PMID 14530974

661. Amino Acid-Polyamine-Organocation (APC) TCDB:2.A.3.8.1
   L-glutamine [extracellular space] + L-tryptophan [cytoplasm] <-> L-glutamine [cytoplasm] + L-tryptophan [extracellular space]
   Genes: SLC7A5 [HGNC:11063]
   Evidence: PMID 14770309, 14770310

662. Amino Acid-Polyamine-Organocation (APC) TCDB:2.A.3.8.1
   L-glutamine [extracellular space] + L-phenylalanine [cytoplasm] <-> L-glutamine [cytoplasm] + L-phenylalanine [extracellular space]
   Genes: SLC7A5 [HGNC:11063]
   Evidence: PMID 14770309, 14770310

663. Amino Acid-Polyamine-Organocation (APC) TCDB:2.A.3.8.1
   L-glutamine [extracellular space] + L-tyrosine [cytoplasm] <-> L-glutamine [cytoplasm] + L-tyrosine [extracellular space]
   Genes: SLC7A5 [HGNC:11063]
   Evidence: PMID 14770309, 14770310

664. Amino Acid-Polyamine-Organocation (APC) TCDB:2.A.3.8.1
   L-glutamine [extracellular space] + L-leucine [cytoplasm] <-> L-glutamine [cytoplasm] + L-leucine [extracellular space]
   Genes: SLC7A5 [HGNC:11063]
   Evidence: PMID 14770309, 14770310

665. Amino Acid-Polyamine-Organocation (APC) TCDB:2.A.3.8.1
   L-glutamine [extracellular space] + L-proline [cytoplasm] <-> L-glutamine [cytoplasm] + L-proline [extracellular space]
   Genes: SLC7A5 [HGNC:11063]
   Evidence: PMID 14770309, 14770310

666. Amino Acid-Polyamine-Organocation (APC) TCDB:2.A.3.8.1
   L-glutamine [extracellular space] + L-valine [cytoplasm] <-> L-glutamine [cytoplasm] + L-valine [extracellular space]
   Genes: SLC7A5 [HGNC:11063]
   Evidence: PMID 14770309, 14770310

667. Amino Acid-Polyamine-Organocation (APC) TCDB:2.A.3.8.1
   L-glutamine [extracellular space] + L-homoserine [cytoplasm] <-> L-glutamine [cytoplasm] + L-homoserine [extracellular space]
   Genes: SLC7A5 [HGNC:11063]
   Evidence: PMID 14770309, 14770310

668. Amino Acid-Polyamine-Organocation (APC) TCDB:2.A.3.8.1
   L-glutamine [extracellular space] + L-isoleucine [cytoplasm] <-> L-glutamine [cytoplasm] + L-isoleucine [extracellular space]
   Genes: SLC7A5 [HGNC:11063]
   Evidence: PMID 14770309, 14770310

669. Y+LAT2 Utilized transport
   sodium(1+) [extracellular space] + L-glutamine [cytoplasm] + glycine [extracellular space] -> sodium(1+) [cytoplasm] + L-glutamine [extracellular space] + glycine [cytoplasm]
   Genes: SLC7A6 [HGNC:11064]
   Evidence: PMID 14770309, 14770310

670. Y+LAT2 Utilized transport
   sodium(1+) [extracellular space] + L-glutamine [extracellular space] + glycine [cytoplasm] -> sodium(1+) [cytoplasm] + L-glutamine [cytoplasm] + glycine [extracellular space]
   Genes: SLC7A6 [HGNC:11064]
   Evidence: PMID 14770309, 14770310

671. Y+LAT2 Utilized transport
   sodium(1+) [extracellular space] + L-glutamine [cytoplasm] + L-methionine [extracellular space] -> sodium(1+) [cytoplasm] + L-glutamine [extracellular space] + L-methionine [cytoplasm]
   Genes: SLC7A6 [HGNC:11064]
   Evidence: PMID 14770309, 14770310

672. Y+LAT2 Utilized transport
   sodium(1+) [extracellular space] + L-glutamine [extracellular space] + L-methionine [cytoplasm] -> sodium(1+) [cytoplasm] + L-glutamine [cytoplasm] + L-methionine [extracellular space]
   Genes: SLC7A6 [HGNC:11064]
   Evidence: PMID 14770309, 14770310

673. Y+LAT2 Utilized transport
   sodium(1+) [extracellular space] + L-glutamine [cytoplasm] + L-tryptophan [extracellular space] -> sodium(1+) [cytoplasm] + L-glutamine [extracellular space] + L-tryptophan [cytoplasm]
   Genes: SLC7A6 [HGNC:11064]
   Evidence: PMID 14770309, 14770310

674. Y+LAT2 Utilized transport
   sodium(1+) [extracellular space] + L-glutamine [extracellular space] + L-tryptophan [cytoplasm] -> sodium(1+) [cytoplasm] + L-glutamine [cytoplasm] + L-tryptophan [extracellular space]
   Genes: SLC7A6 [HGNC:11064]
   Evidence: PMID 14770309, 14770310

675. Y+LAT2 Utilized transport
   sodium(1+) [extracellular space] + L-glutamine [cytoplasm] + L-phenylalanine [extracellular space] -> sodium(1+) [cytoplasm] + L-glutamine [extracellular space] + L-phenylalanine [cytoplasm]
   Genes: SLC7A6 [HGNC:11064]
   Evidence: PMID 14770309, 14770310

676. Y+LAT2 Utilized transport
   sodium(1+) [extracellular space] + L-glutamine [extracellular space] + L-phenylalanine [cytoplasm] -> sodium(1+) [cytoplasm] + L-glutamine [cytoplasm] + L-phenylalanine [extracellular space]
   Genes: SLC7A6 [HGNC:11064]
   Evidence: PMID 14770309, 14770310

677. Y+LAT2 Utilized transport
   sodium(1+) [extracellular space] + L-glutamine [cytoplasm] + L-tyrosine [extracellular space] -> sodium(1+) [cytoplasm] + L-glutamine [extracellular space] + L-tyrosine [cytoplasm]
   Genes: SLC7A6 [HGNC:11064]
   Evidence: PMID 14770309, 14770310

678. Y+LAT2 Utilized transport
   sodium(1+) [extracellular space] + L-glutamine [extracellular space] + L-tyrosine [cytoplasm] -> sodium(1+) [cytoplasm] + L-glutamine [cytoplasm] + L-tyrosine [extracellular space]
   Genes: SLC7A6 [HGNC:11064]
   Evidence: PMID 14770309, 14770310

679. Y+LAT2 Utilized transport
   sodium(1+) [extracellular space] + L-glutamine [cytoplasm] + L-leucine [extracellular space] -> sodium(1+) [cytoplasm] + L-glutamine [extracellular space] + L-leucine [cytoplasm]
   Genes: SLC7A6 [HGNC:11064]
   Evidence: PMID 14770309, 14770310

680. Y+LAT2 Utilized transport
   sodium(1+) [extracellular space] + L-glutamine [extracellular space] + L-leucine [cytoplasm] -> sodium(1+) [cytoplasm] + L-glutamine [cytoplasm] + L-leucine [extracellular space]
   Genes: SLC7A6 [HGNC:11064]
   Evidence: PMID 14770309, 14770310

681. Y+LAT2 Utilized transport
   sodium(1+) [extracellular space] + L-glutamine [cytoplasm] + L-proline [extracellular space] -> sodium(1+) [cytoplasm] + L-glutamine [extracellular space] + L-proline [cytoplasm]
   Genes: SLC7A6 [HGNC:11064]
   Evidence: PMID 14770309, 14770310

682. Y+LAT2 Utilized transport
   sodium(1+) [extracellular space] + L-glutamine [extracellular space] + L-proline [cytoplasm] -> sodium(1+) [cytoplasm] + L-glutamine [cytoplasm] + L-proline [extracellular space]
   Genes: SLC7A6 [HGNC:11064]
   Evidence: PMID 14770309, 14770310

683. Y+LAT2 Utilized transport
   sodium(1+) [extracellular space] + L-glutamine [cytoplasm] + L-valine [extracellular space] -> sodium(1+) [cytoplasm] + L-glutamine [extracellular space] + L-valine [cytoplasm]
   Genes: SLC7A6 [HGNC:11064]
   Evidence: PMID 14770309, 14770310

684. Y+LAT2 Utilized transport
   sodium(1+) [extracellular space] + L-glutamine [extracellular space] + L-valine [cytoplasm] -> sodium(1+) [cytoplasm] + L-glutamine [cytoplasm] + L-valine [extracellular space]
   Genes: SLC7A6 [HGNC:11064]
   Evidence: PMID 14770309, 14770310

685. Y+LAT2 Utilized transport
   sodium(1+) [extracellular space] + L-glutamine [cytoplasm] + L-homoserine [extracellular space] -> sodium(1+) [cytoplasm] + L-glutamine [extracellular space] + L-homoserine [cytoplasm]
   Genes: SLC7A6 [HGNC:11064]
   Evidence: PMID 14770309, 14770310

686. Y+LAT2 Utilized transport
   sodium(1+) [extracellular space] + L-glutamine [extracellular space] + L-homoserine [cytoplasm] -> sodium(1+) [cytoplasm] + L-glutamine [cytoplasm] + L-homoserine [extracellular space]
   Genes: SLC7A6 [HGNC:11064]
   Evidence: PMID 14770309, 14770310

687. Y+LAT2 Utilized transport
   sodium(1+) [extracellular space] + L-glutamine [cytoplasm] + L-isoleucine [extracellular space] -> sodium(1+) [cytoplasm] + L-glutamine [extracellular space] + L-isoleucine [cytoplasm]
   Genes: SLC7A6 [HGNC:11064]
   Evidence: PMID 14770309, 14770310

688. Y+LAT2 Utilized transport
   sodium(1+) [extracellular space] + L-glutamine [extracellular space] + L-isoleucine [cytoplasm] -> sodium(1+) [cytoplasm] + L-glutamine [cytoplasm] + L-isoleucine [extracellular space]
   Genes: SLC7A6 [HGNC:11064]
   Evidence: PMID 14770309, 14770310

689. Amino Acid-Polyamine-Organocation (APC) TCDB:2.A.3.8.15
   L-glutamine [cytoplasm] + L-lysinium(1+) [extracellular space] -> L-glutamine [extracellular space] + L-lysinium(1+) [cytoplasm]
   Genes: SLC7A9 [HGNC:11067]
   Evidence: PMID 14770309, 14770310

690. Y+LAT2 Utilized transport
   sodium(1+) [extracellular space] + L-glutamine [extracellular space] + L-lysinium(1+) [cytoplasm] -> sodium(1+) [cytoplasm] + L-glutamine [cytoplasm] + L-lysinium(1+) [extracellular space]
   Genes: SLC7A6 [HGNC:11064]
   Evidence: PMID 14770309, 14770310

691. Amino Acid-Polyamine-Organocation (APC) TCDB:2.A.3.8.15
   L-glutamine [cytoplasm] + ornithine [extracellular space] -> ornithine [cytoplasm] + L-glutamine [extracellular space]
   Genes: SLC7A9 [HGNC:11067]
   Evidence: PMID 14770309, 14770310

692. Y+LAT2 Utilized transport
   sodium(1+) [extracellular space] + ornithine [cytoplasm] + L-glutamine [extracellular space] -> sodium(1+) [cytoplasm] + L-glutamine [cytoplasm] + ornithine [extracellular space]
   Genes: SLC7A6 [HGNC:11064]
   Evidence: PMID 14770309, 14770310

693. Amino Acid-Polyamine-Organocation (APC) TCDB:2.A.3.8.15
   L-glutamine [cytoplasm] + L-histidine [extracellular space] -> L-glutamine [extracellular space] + L-histidine [cytoplasm]
   Genes: SLC7A9 [HGNC:11067]
   Evidence: PMID 14770309, 14770310

694. Y+LAT2 Utilized transport
   sodium(1+) [extracellular space] + L-glutamine [extracellular space] + L-histidine [cytoplasm] -> sodium(1+) [cytoplasm] + L-glutamine [cytoplasm] + L-histidine [extracellular space]
   Genes: SLC7A6 [HGNC:11064]
   Evidence: PMID 14770309, 14770310

695. Major Facilitator(MFS) TCDB:2.A.1.44.1
   L-glutamine [extracellular space] <-> L-glutamine [cytoplasm]
   Genes: SLC43A1 [HGNC:9225]
   Evidence: PMID 10049700, 10574970, 11389679, 11557028, 11564694, 12824232, 12930836, 14574404, 16288981, 911815

696. L-histidine transport in via sodium symport
   sodium(1+) [extracellular space] + L-histidine [extracellular space] -> sodium(1+) [cytoplasm] + L-histidine [cytoplasm]
   Genes: SLC6A14 [HGNC:11047] or SLC38A2 [HGNC:13448]
   Evidence: PMID 10747860, 10930503

697. Histidine transport (Na, H coupled)
   H+ [cytoplasm] + 2 sodium(1+) [extracellular space] + L-histidine [extracellular space] <-> H+ [extracellular space] + 2 sodium(1+) [cytoplasm] + L-histidine [cytoplasm]
   Genes: SLC38A3 [HGNC:18044]
   Evidence: PMID 10823827, 12845534
   Note: SAB based om PMID 10823827

698. Y+LAT2 Utilized transport
   L-lysinium(1+) [extracellular space] + L-histidine [cytoplasm] <-> L-lysinium(1+) [cytoplasm] + L-histidine [extracellular space]
   Genes: SLC7A6 [HGNC:11064]
   Evidence: PMID 14770309, 14770310

699. L-histidine transport via diffusion (extracellular to cytosol)
   L-histidine [extracellular space] -> L-histidine [cytoplasm]
   Genes: SLC38A4 [HGNC:14679]
   Evidence: PMID 11342143, 11414754

700. Y+LAT2 Utilized transport
   ornithine [extracellular space] + L-histidine [cytoplasm] <-> ornithine [cytoplasm] + L-histidine [extracellular space]
   Genes: SLC7A6 [HGNC:11064]
   Evidence: PMID 14770309, 14770310

701. Amino Acid-Polyamine-Organocation (APC) TCDB:2.A.3.8.15
   glycine [cytoplasm] + L-histidine [extracellular space] -> glycine [extracellular space] + L-histidine [cytoplasm]
   Genes: SLC7A9 [HGNC:11067]
   Evidence: PMID 14770309, 14770310

702. Amino Acid-Polyamine-Organocation (APC) TCDB:2.A.3.8.1
   glycine [extracellular space] + L-methionine [cytoplasm] <-> glycine [cytoplasm] + L-methionine [extracellular space]
   Genes: SLC7A5 [HGNC:11063]
   Evidence: PMID 14770309, 14770310

703. Amino Acid-Polyamine-Organocation (APC) TCDB:2.A.3.8.1
   glycine [extracellular space] + L-tryptophan [cytoplasm] <-> glycine [cytoplasm] + L-tryptophan [extracellular space]
   Genes: SLC7A5 [HGNC:11063]
   Evidence: PMID 14770309, 14770310

704. Amino Acid-Polyamine-Organocation (APC) TCDB:2.A.3.8.1
   glycine [extracellular space] + L-phenylalanine [cytoplasm] <-> glycine [cytoplasm] + L-phenylalanine [extracellular space]
   Genes: SLC7A5 [HGNC:11063]
   Evidence: PMID 14770309, 14770310

705. Amino Acid-Polyamine-Organocation (APC) TCDB:2.A.3.8.1
   glycine [extracellular space] + L-tyrosine [cytoplasm] <-> glycine [cytoplasm] + L-tyrosine [extracellular space]
   Genes: SLC7A5 [HGNC:11063]
   Evidence: PMID 14770309, 14770310

706. Amino Acid-Polyamine-Organocation (APC) TCDB:2.A.3.8.1
   glycine [extracellular space] + L-proline [cytoplasm] <-> glycine [cytoplasm] + L-proline [extracellular space]
   Genes: SLC7A5 [HGNC:11063]
   Evidence: PMID 14770309, 14770310

707. Amino Acid-Polyamine-Organocation (APC) TCDB:2.A.3.8.1
   glycine [extracellular space] + L-valine [cytoplasm] <-> glycine [cytoplasm] + L-valine [extracellular space]
   Genes: SLC7A5 [HGNC:11063]
   Evidence: PMID 14770309, 14770310

708. Amino Acid-Polyamine-Organocation (APC) TCDB:2.A.3.8.1
   glycine [extracellular space] + L-homoserine [cytoplasm] <-> glycine [cytoplasm] + L-homoserine [extracellular space]
   Genes: SLC7A5 [HGNC:11063]
   Evidence: PMID 14770309, 14770310

709. Y+LAT2 Utilized transport
   sodium(1+) [extracellular space] + glycine [cytoplasm] + L-serine [extracellular space] -> sodium(1+) [cytoplasm] + glycine [extracellular space] + L-serine [cytoplasm]
   Genes: SLC7A6 [HGNC:11064]
   Evidence: PMID 14770309, 14770310

710. Y+LAT2 Utilized transport
   sodium(1+) [extracellular space] + glycine [extracellular space] + L-serine [cytoplasm] -> sodium(1+) [cytoplasm] + glycine [cytoplasm] + L-serine [extracellular space]
   Genes: SLC7A6 [HGNC:11064]
   Evidence: PMID 14770309, 14770310

711. Y+LAT2 Utilized transport
   sodium(1+) [extracellular space] + glycine [cytoplasm] + L-methionine [extracellular space] -> sodium(1+) [cytoplasm] + glycine [extracellular space] + L-methionine [cytoplasm]
   Genes: SLC7A6 [HGNC:11064]
   Evidence: PMID 14770309, 14770310

712. Y+LAT2 Utilized transport
   sodium(1+) [extracellular space] + glycine [extracellular space] + L-methionine [cytoplasm] -> sodium(1+) [cytoplasm] + glycine [cytoplasm] + L-methionine [extracellular space]
   Genes: SLC7A6 [HGNC:11064]
   Evidence: PMID 14770309, 14770310

713. Y+LAT2 Utilized transport
   sodium(1+) [extracellular space] + glycine [cytoplasm] + L-tryptophan [extracellular space] -> sodium(1+) [cytoplasm] + glycine [extracellular space] + L-tryptophan [cytoplasm]
   Genes: SLC7A6 [HGNC:11064]
   Evidence: PMID 14770309, 14770310

714. Y+LAT2 Utilized transport
   sodium(1+) [extracellular space] + glycine [extracellular space] + L-tryptophan [cytoplasm] -> sodium(1+) [cytoplasm] + glycine [cytoplasm] + L-tryptophan [extracellular space]
   Genes: SLC7A6 [HGNC:11064]
   Evidence: PMID 14770309, 14770310

715. Y+LAT2 Utilized transport
   sodium(1+) [extracellular space] + glycine [cytoplasm] + L-phenylalanine [extracellular space] -> sodium(1+) [cytoplasm] + glycine [extracellular space] + L-phenylalanine [cytoplasm]
   Genes: SLC7A6 [HGNC:11064]
   Evidence: PMID 14770309, 14770310

716. Y+LAT2 Utilized transport
   sodium(1+) [extracellular space] + glycine [extracellular space] + L-phenylalanine [cytoplasm] -> sodium(1+) [cytoplasm] + glycine [cytoplasm] + L-phenylalanine [extracellular space]
   Genes: SLC7A6 [HGNC:11064]
   Evidence: PMID 14770309, 14770310

717. Y+LAT2 Utilized transport
   sodium(1+) [extracellular space] + glycine [cytoplasm] + L-tyrosine [extracellular space] -> sodium(1+) [cytoplasm] + glycine [extracellular space] + L-tyrosine [cytoplasm]
   Genes: SLC7A6 [HGNC:11064]
   Evidence: PMID 14770309, 14770310

718. Y+LAT2 Utilized transport
   sodium(1+) [extracellular space] + glycine [extracellular space] + L-tyrosine [cytoplasm] -> sodium(1+) [cytoplasm] + glycine [cytoplasm] + L-tyrosine [extracellular space]
   Genes: SLC7A6 [HGNC:11064]
   Evidence: PMID 14770309, 14770310

719. Y+LAT2 Utilized transport
   sodium(1+) [extracellular space] + glycine [cytoplasm] + L-leucine [extracellular space] -> sodium(1+) [cytoplasm] + glycine [extracellular space] + L-leucine [cytoplasm]
   Genes: SLC7A6 [HGNC:11064]
   Evidence: PMID 14770309, 14770310

720. Y+LAT2 Utilized transport
   sodium(1+) [extracellular space] + glycine [extracellular space] + L-leucine [cytoplasm] -> sodium(1+) [cytoplasm] + glycine [cytoplasm] + L-leucine [extracellular space]
   Genes: SLC7A6 [HGNC:11064]
   Evidence: PMID 14770309, 14770310

721. Y+LAT2 Utilized transport
   sodium(1+) [extracellular space] + glycine [cytoplasm] + L-proline [extracellular space] -> sodium(1+) [cytoplasm] + glycine [extracellular space] + L-proline [cytoplasm]
   Genes: SLC7A6 [HGNC:11064]
   Evidence: PMID 14770309, 14770310

722. Y+LAT2 Utilized transport
   sodium(1+) [extracellular space] + glycine [extracellular space] + L-proline [cytoplasm] -> sodium(1+) [cytoplasm] + glycine [cytoplasm] + L-proline [extracellular space]
   Genes: SLC7A6 [HGNC:11064]
   Evidence: PMID 14770309, 14770310

723. Y+LAT2 Utilized transport
   sodium(1+) [extracellular space] + glycine [cytoplasm] + L-valine [extracellular space] -> sodium(1+) [cytoplasm] + glycine [extracellular space] + L-valine [cytoplasm]
   Genes: SLC7A6 [HGNC:11064]
   Evidence: PMID 14770309, 14770310

724. Y+LAT2 Utilized transport
   sodium(1+) [extracellular space] + glycine [extracellular space] + L-valine [cytoplasm] -> sodium(1+) [cytoplasm] + glycine [cytoplasm] + L-valine [extracellular space]
   Genes: SLC7A6 [HGNC:11064]
   Evidence: PMID 14770309, 14770310

725. Y+LAT2 Utilized transport
   sodium(1+) [extracellular space] + glycine [cytoplasm] + L-threonine [extracellular space] -> sodium(1+) [cytoplasm] + glycine [extracellular space] + L-threonine [cytoplasm]
   Genes: SLC7A6 [HGNC:11064]
   Evidence: PMID 14770309, 14770310

726. Y+LAT2 Utilized transport
   sodium(1+) [extracellular space] + glycine [extracellular space] + L-threonine [cytoplasm] -> sodium(1+) [cytoplasm] + glycine [cytoplasm] + L-threonine [extracellular space]
   Genes: SLC7A6 [HGNC:11064]
   Evidence: PMID 14770309, 14770310

727. Y+LAT2 Utilized transport
   sodium(1+) [extracellular space] + glycine [cytoplasm] + L-homoserine [extracellular space] -> sodium(1+) [cytoplasm] + glycine [extracellular space] + L-homoserine [cytoplasm]
   Genes: SLC7A6 [HGNC:11064]
   Evidence: PMID 14770309, 14770310

728. Y+LAT2 Utilized transport
   sodium(1+) [extracellular space] + glycine [extracellular space] + L-homoserine [cytoplasm] -> sodium(1+) [cytoplasm] + glycine [cytoplasm] + L-homoserine [extracellular space]
   Genes: SLC7A6 [HGNC:11064]
   Evidence: PMID 14770309, 14770310

729. Y+LAT2 Utilized transport
   sodium(1+) [extracellular space] + glycine [cytoplasm] + L-isoleucine [extracellular space] -> sodium(1+) [cytoplasm] + glycine [extracellular space] + L-isoleucine [cytoplasm]
   Genes: SLC7A6 [HGNC:11064]
   Evidence: PMID 14770309, 14770310

730. Y+LAT2 Utilized transport
   sodium(1+) [extracellular space] + glycine [extracellular space] + L-isoleucine [cytoplasm] -> sodium(1+) [cytoplasm] + glycine [cytoplasm] + L-isoleucine [extracellular space]
   Genes: SLC7A6 [HGNC:11064]
   Evidence: PMID 14770309, 14770310

731. Amino Acid-Polyamine-Organocation (APC) TCDB:2.A.3.8.15
   glycine [cytoplasm] + L-lysinium(1+) [extracellular space] -> glycine [extracellular space] + L-lysinium(1+) [cytoplasm]
   Genes: SLC7A9 [HGNC:11067]
   Evidence: PMID 14770309, 14770310

732. Y+LAT2 Utilized transport
   sodium(1+) [extracellular space] + glycine [extracellular space] + L-lysinium(1+) [cytoplasm] -> sodium(1+) [cytoplasm] + glycine [cytoplasm] + L-lysinium(1+) [extracellular space]
   Genes: SLC7A6 [HGNC:11064]
   Evidence: PMID 14770309, 14770310

733. Amino Acid-Polyamine-Organocation (APC) TCDB:2.A.3.8.15
   glycine [cytoplasm] + ornithine [extracellular space] -> ornithine [cytoplasm] + glycine [extracellular space]
   Genes: SLC7A9 [HGNC:11067]
   Evidence: PMID 14770309, 14770310

734. Y+LAT2 Utilized transport
   sodium(1+) [extracellular space] + ornithine [cytoplasm] + glycine [extracellular space] -> sodium(1+) [cytoplasm] + glycine [cytoplasm] + ornithine [extracellular space]
   Genes: SLC7A6 [HGNC:11064]
   Evidence: PMID 14770309, 14770310

735. transport of Glycine into the cell coupled with co-transport with Sodium and counter transport with proton by SNAT5 transporter.
   H+ [cytoplasm] + sodium(1+) [extracellular space] + glycine [extracellular space] <-> H+ [extracellular space] + sodium(1+) [cytoplasm] + glycine [cytoplasm]
   Genes: SLC38A5 [HGNC:18070]
   Evidence: PMID 12845534, 18195088
   Note: SNAT5 performs both symport with sodium and antiport with proton, for the net transport of neutral amino acid into the cell. Cellular localization has been reported in stomach, brain, liver, lung, small intestine, spleen, colon and kidney. (PMID: 12845534)

736. Betaine transport (sodium symport) (2:1)
   2 sodium(1+) [extracellular space] + glycine betaine [extracellular space] <-> 2 sodium(1+) [cytoplasm] + glycine betaine [cytoplasm]
   Genes: SLC6A12 [HGNC:11045]
   Evidence: PMID 12719981

737. inositol transport via sodium symport
   sodium(1+) [extracellular space] + myo-inositol [extracellular space] <-> sodium(1+) [cytoplasm] + myo-inositol [cytoplasm]
   Genes: SLC5A3 [HGNC:11038]
   Evidence: PMID 12748858, 1372904, 15546855, 7537337, 7789985

738. inositol transport in via proton symport
   H+ [extracellular space] + myo-inositol [extracellular space] <-> H+ [cytoplasm] + myo-inositol [cytoplasm]
   Genes: SLC2A13 [HGNC:15956]
   Evidence: PMID 11500374, 12750891

739. inositol transport via sodium symport
   2 sodium(1+) [extracellular space] + myo-inositol [extracellular space] <-> 2 sodium(1+) [cytoplasm] + myo-inositol [cytoplasm]
   Genes: SLC5A11 [HGNC:23091]
   Evidence: PMID 12039040, 12133831

740. lactate transport by SMCT1
   sodium(1+) [extracellular space] + (S)-lactate [extracellular space] <-> sodium(1+) [cytoplasm] + (S)-lactate [cytoplasm]
   Genes: SLC5A8 [HGNC:19119]
   Evidence: PMID 14966140, 24653705
   Note: Na+-coupled transport of lactate, pyruvate, and the short-chain fatty acids acetate, propionate, and butyrate mediated by SMCT1

741. L-lactate reversible transport via proton symport
   H+ [extracellular space] + (S)-lactate [extracellular space] <-> H+ [cytoplasm] + (S)-lactate [cytoplasm]
   Genes: SLC16A1 [HGNC:10922] or SLC16A3 [HGNC:10924] or SLC16A7 [HGNC:10928] or SLC16A8 [HGNC:16270]
   Evidence: PMID 10493836, 10510291, 11101640, 11827462, 12739169, 7835905, 8476015, 9425115, 9508842, 9649795, 9786900, 9824713

742. Major Facilitator(MFS) TCDB:2.A.1.13.1
   pyruvate [extracellular space] + (S)-lactate [cytoplasm] <-> pyruvate [cytoplasm] + (S)-lactate [extracellular space]
   Genes: SLC16A1 [HGNC:10922]
   Evidence: PMID 12739169

743. Major Facilitator(MFS) TCDB:2.A.1.13.1
   2-oxoglutarate(2-) [extracellular space] + (S)-lactate [cytoplasm] <-> 2-oxoglutarate(2-) [cytoplasm] + (S)-lactate [extracellular space]
   Evidence: PMID 12739169

744. Major Facilitator(MFS) TCDB:2.A.1.13.1
   2-oxoglutarate(2-) [extracellular space] + butyrate [cytoplasm] <-> 2-oxoglutarate(2-) [cytoplasm] + butyrate [extracellular space]
   Evidence: PMID 12739169

745. Major Facilitator(MFS) TCDB:2.A.1.13.1
   2-oxoglutarate(2-) [extracellular space] + all-trans-retinoate [cytoplasm] <-> 2-oxoglutarate(2-) [cytoplasm] + all-trans-retinoate [extracellular space]
   Evidence: PMID 12739169

746. Major Facilitator(MFS) TCDB:2.A.1.13.1
   formate [extracellular space] + all-trans-retinoate [cytoplasm] <-> formate [cytoplasm] + all-trans-retinoate [extracellular space]
   Evidence: PMID 12739169

747. Major Facilitator(MFS) TCDB:2.A.1.13.1
   formate [extracellular space] + (S)-lactate [cytoplasm] <-> formate [cytoplasm] + (S)-lactate [extracellular space]
   Genes: SLC16A1 [HGNC:10922]
   Evidence: PMID 12739169

748. Major Facilitator(MFS) TCDB:2.A.1.13.1
   butyrate [cytoplasm] + formate [extracellular space] <-> butyrate [extracellular space] + formate [cytoplasm]
   Genes: SLC16A1 [HGNC:10922]
   Evidence: PMID 12739169